Curated model of A. baumannii AYE (BioModels MODEL2406250007): Urea cycle and metabolism of amino groups
Organism: Acinetobacter baumannii AYE
20 reactions and 25 genes.

reaction | equation | compartment | EC | gene rule | PMID
Glutamate 5-kinase | ATP + L-Glutamate → ADP + L-Glutamate 5-phosphate | cytosol | 2.7.2.11 | ABAYE_RS05325 | -
Glutamate-5-semialdehyde dehydrogenase | L-Glutamate 5-phosphate + H+ + NADPH → L-Glutamate 5-semialdehyde + NADP+ + Phosphate | cytosol | 1.2.1.41 | ABAYE_RS16300 | -
L-glutamate 5-semialdehyde dehydratase (spontaneous) | L-Glutamate 5-semialdehyde ⇌ 1-Pyrroline-5-carboxylate + H2O + H+ | cytosol | - | - | -
Pyrroline-5-carboxylate reductase | 1-Pyrroline-5-carboxylate + 2 H+ + NADPH ⇌ NADP+ + L-Proline | cytosol | 1.5.1.2 | ABAYE_RS12710 or ABAYE_RS15715 | -
Pyrroline-5-carboxylate reductase(nadh) | 1-Pyrroline-5-carboxylate + 2 H+ + NADH → NAD+ + L-Proline | cytosol | 1.5.1.2, 1.5.99.8 | ABAYE_RS12710 or ABAYE_RS15715 | -
N-acetylglutamate synthase | Acetyl-CoA + L-Glutamate → N-Acetyl-L-glutamate + CoA + H+ | cytosol | 2.3.1.1 | ABAYE_RS15470 or ABAYE_RS19035 | -
Acetylglutamate kinase | N-Acetyl-L-glutamate + ATP → N-Acetyl-L-glutamyl 5-phosphate + ADP | cytosol | 2.7.2.8 | ABAYE_RS14570 | -
N-acetyl-g-glutamyl-phosphate reductase | N-Acetyl-L-glutamyl 5-phosphate + H+ + NADPH → N-Acetyl-L-glutamate 5-semialdehyde + NADP+ + Phosphate | cytosol | 1.2.1.38 | ABAYE_RS08590 | -
Acetylornithine transaminase | N-Acetyl-L-glutamate 5-semialdehyde + L-Glutamate → N2-Acetyl-L-ornithine + 2-Oxoglutarate | cytosol | 2.6.1.11 | ABAYE_RS08450 | -
Ornithine transacetylase | N2-Acetyl-L-ornithine + L-Glutamate ⇌ N-Acetyl-L-glutamate + Ornithine | cytosol | 2.3.1.35 | ABAYE_RS15470 | -
Ornithine carbamoyltransferase | Carbamoyl phosphate + Ornithine → L-Citrulline + H+ + Phosphate | cytosol | 2.1.3.3 | ABAYE_RS08200 | -
Argininosuccinate synthase | L-Aspartate + ATP + L-Citrulline ⇌ AMP + N(omega)-(L-Arginino)succinate + H+ + Diphosphate | cytosol | 6.3.4.5 | ABAYE_RS13220 | -
Argininosuccinate lyase | N(omega)-(L-Arginino)succinate ⇌ L-Arginine + Fumarate | cytosol | 4.3.2.1 | ABAYE_RS17470 | -
Methylthioadenosine nucleosidase | 5-Methylthioadenosine + H2O ⇌ 5-Methylthio-D-ribose + Adenine | cytosol | 3.2.2.9, 3.2.2.16 | ABAYE_RS15095 or ABAYE_RS19070 | -
GUANIDINOBUTANAMIDE-NH3-RXN | 4 Guanidinobutanamide + H2O ⇌ 4 Guanidinobutanoate + Ammonium | cytosol | 3.5.1.4 | ABAYE_RS08820 or ABAYE_RS12205 | -
Urease | H2O + 2 H+ + Urea CH4N2O ⇌ CO2 + 2 Ammonium | cytosol | 3.5.1.5 | ABAYE_RS13870 and ABAYE_RS13875 and ABAYE_RS13880 | -
Allophanate hydrolase | Allophanate + H2O + 3 H+ ⇌ 2 CO2 + 2 Ammonium | cytosol | 3.5.1.54 | ABAYE_RS12290 | -
N4 AcetylaminobutanalNAD oxidoreductase | H2O + N4 Acetylaminobutanal + NAD+ ⇌ 4 Acetamidobutanoate + 2 H+ + NADH | cytosol | 1.2.1.3 | ABAYE_RS05595 or ABAYE_RS07685 or ABAYE_RS11785 or ABAYE_RS14150 | -
4-Aminobutyraldehyde:NAD+ oxidoreductase | 4-Aminobutanal + H2O + NADP+ ⇌ 4-Aminobutanoate + 2 H+ + NADPH | cytosol | 1.2.1.3, 1.2.1.- | ABAYE_RS05595 or ABAYE_RS07685 or ABAYE_RS11785 or ABAYE_RS14150 | -
Alpha-Aminobutyryl histidine hydrolase | 4-Aminobutanoate + L-Histidine ⇌ H2O + Homocarnosine | cytosol | 3.4.13.18, 3.4.13.3, 3.4.13.20 | ABAYE_RS06480 | -